MNXR123218: reaction in the MetaNetX namespace

Reaction: 2-oxobutanoate (MNXM159) + an aminated amino group donor (MNXM4466) = (2S)-2-aminobutanoate (MNXM17054) + a deaminated amine donor
Not balanced or not checked.
EC numbers: 2.6.1

The same reaction in each source database:
- MetaCyc RXN0-5200: an aminated amino group donor + 2-oxobutanoate <=> (S)-2-aminobutanoate + a deaminated amino group donor
